Relations of Homo sapiens MIR148A in Comparative Toxicogenomics Database, through Pathway Commons
Pathway Commons computed the links between genes from records about chemicals. Many just mean that two genes share a chemical or a treatment in the cited papers.

MIR148A controls expression of BMI1 [PMID 32268151]; CD44 [PMID 32268151]; DNMT1 [PMID 32268151]; EPCAM [PMID 32268151]; LDLR [PMID 32234517]; NANOG [PMID 32268151]; POU5F1 [PMID 32268151].
MIR148A has its expression controlled by DNMT1 [PMID 32268151].
MIR148A is affected by 17beta-estradiol [PMID 30328349]; 17beta-hydroxy-5alpha-androstan-3-one [PMID 25846647]; Arsenic [PMID 24525453]; Arsenic Trioxide [PMID 22072212]; Glucose [PMID 21682256]; Licochalcone B [PMID 33647349]; Resveratrol [PMID 25605016]; benzo[a]pyrene [PMID 27901495]; casticin [PMID 32268151]; dexamethasone [PMID 32234517]; doxorubicin [PMID 26842497]; mifepristone [PMID 32234517]; ochratoxin A [PMID 26341324]; paracetamol [PMID 19246379, 25359176, 27397436, 28545106]; progesterone [PMID 30328349]; quercetin [PMID 25380086]; sodium arsenite [PMID 24431212, 28972549, 34032870].